COPS2
Organism: Homo sapiens

Complexes listed under this subunit:
1. COP9 signalosome complex (CSN): GFER, COPS2, GPS1, COPS5, COPS8 [Compleat; PMID 15304329]